Relations of Homo sapiens KREMEN1 in Comparative Toxicogenomics Database, through Pathway Commons
This database curates links between chemicals and genes. Its gene-to-gene pairs are inferred by rule, often only because both genes are linked to the same chemical, so the cited papers may not show a direct effect.

KREMEN1 has its expression controlled by NOG [PMID 27188386].
KREMEN1 is affected by Cuprizon [PMID 34122009]; N(alpha)-methyl-L-tryptophan [PMID 31054353]; N-methyl-4-phenylpyridinium [PMID 24810058]; aflatoxin B1 [PMID 30157460]; all-trans-retinoic acid [PMID 23724009, 33167477]; benzo[a]pyrene [PMID 27901495]; bisphenol A [PMID 31601247]; calcitriol [PMID 21592394]; clozapine [PMID 34122009]; dorsomorphin [PMID 27188386]; doxorubicin [PMID 29803840]; entinostat [PMID 26272509, 27188386]; ethanol [PMID 20621659]; haloperidol [PMID 34122009]; nickel sulfate [PMID 22714537]; panobinostat [PMID 26272509, 27188386]; paracetamol [PMID 22230336, 26690555]; silicon dioxide [PMID 25895662]; sodium arsenite [PMID 34032870]; sunitinib [PMID 31533062]; testosterone [PMID 21592394]; trichostatin A [PMID 24935251]; valproic acid [PMID 23179753, 24383497, 24935251, 25979313, 26272509, 27188386 and 1 more].